MNXR202643: reaction in the MetaNetX namespace

Reaction: heptadecanoate (MNXM11802) + hnu (MNXM517) = CO2 (MNXM13) + hexadecane (MNXM724803)
Not balanced or not checked.

The same reaction in each source database:
- Rhea 77375: heptadecanoate + hnu + H(+) = hexadecane + CO2
